MNXR148955: arylalkyl acylamidase

Reaction: acetate (MNXM26) + an arylalkylamine (MNXM730119) = an N-acetylarylamine (MNXM735448) + H2O (WATER)
Not balanced or not checked.
Compounds:
- acetate (MNXM26; chebi:30089), C2H3O2, charge -1, SMILES CC(=O)[O-]
- an arylalkylamine (MNXM730119; metacycM:Arylalkylamines), H5N*, charge 0, SMILES [H]N([H])[*]([H])([H])[H]
- an N-acetylarylamine (MNXM735448; chebi:13790), C2H4NO*, charge 0, SMILES [*]NC(C)=O
- H2O (WATER; mnx:WATER), H2O, charge 0, SMILES [H]O[H]
EC numbers: 3.5.1.76 (arylalkyl acylamidase)

The same reaction in each source database:
- MetaCyc 3.5.1.76-RXN: H2O + an N-acetylarylalkylamine = acetate + an arylalkylamine + H+
